MNXR203054: reaction in the MetaNetX namespace

Reaction: CTP (MNXM1103718) + H(+) (MNXM1) + keto-D-fructose 6-phosphate (MNXM89629) = diphosphate (MNXM11) + CDP-6-keto-D-fructose (MNXM1411077)
Mass and charge balanced.
Compounds:
- CTP (MNXM1103718; chebi:37563), C9H12N3O14P3, charge -4, SMILES NC1=NC(=O)N([C@@H]2O[C@H](COP(=O)([O-])OP(=O)([O-])OP(=O)([O-])[O-])[C@@H](O)[C@H]2O)C=C1
- H(+) (MNXM1; mnx:PROTON), H, charge 1, SMILES [H+]
- keto-D-fructose 6-phosphate (MNXM89629; chebi:57579), C6H11O9P, charge -2, SMILES O=C(CO)[C@@H](O)[C@H](O)[C@H](O)COP(=O)([O-])[O-]
- diphosphate (MNXM11; chebi:33019), HO7P2, charge -3, SMILES [H]OP(=O)([O-])OP(=O)([O-])[O-]
- CDP-6-keto-D-fructose (MNXM1411077; chebi:230461), C15H23N3O16P2, charge -2, SMILES NC1=NC(=O)N([C@@H]2O[C@H](COP(=O)([O-])OP(=O)([O-])OC[C@@H](O)[C@@H](O)[C@H](O)C(=O)CO)[C@@H](O)[C@H]2O)C=C1

The same reaction in each source database:
- Rhea 79531: keto-D-fructose 6-phosphate + CTP + H(+) = CDP-6-keto-D-fructose + diphosphate
